Pathway figure: The mechanisms underlying the effects of BDNF on dendritic development of cortical neurons
Paper: Cooperation between BDNF and glutamate in the regulation of synaptic transmission and neuronal development. Jean-Luc Martin, et al. Commun Integr Biol. 2011 Jan-Feb;4(1):14-16. PMC3073261, F1
Possible Homo sapiens genes, matched automatically to the figure's text: GRIN1, GRIN2A, GRIN2B, GRIN2C, GRIN2D, GRIN3A, GRIN3B, BDNF, BDNF-AS, CALM1, CALM2, CALM3, KRIT1, CAMKMT, NTRK2, CRTC1, CREB1, CREB3, CREB5, CREB3L1, CREB3L2, CREB3L3, CREB3L4, CREM, ATF1, ATF2, MAP2K7, MAP2K1, MAP2K2, EPHB2, MAPK1, MAPK3

Caption: Schematic representation of the mechanisms underlying the effects of BDNF on dendritic development of cortical neurons. (1–3) Binding of BDNF to its receptor TrkB activates MAPK signalling pathway, resulting in the increased phosphorylation of the MEK and ERK kinases and the transcription factor CREB. However, phosphorylation of CREB is not sufficient for the regulation of dendritic development by BDNF, which also requires the nuclear translocation of the CREB coactivator CRTC1. (4–7) Nuclear translocation of CRTC1 is triggered by activation of NMDA receptors by glutamate, resulting in stimulation of the Ca2+/calmodulin (CaM)-dependent protein phosphatase calcineurin. Activation of calcineurin induces the dephosphorylation of CRTC1 and its translocation from the cytoplasm to the nucleus of cortical neurons. (8) Both the stimulation of CREB phosphorylation by BDNF and the induction of CRTC1 nuclear translocation by glutamate are required to increase cortical dendritic development.
